Organism: Aliivibrio fischeri (strain MJ11) (Vibrio fischeri)

Member: Formate--tetrahydrofolate ligase, gene fhs (VFMJ11_1925), UniProt B5FG96, EC 6.3.4.3
  (6S)-5,6,7,8-tetrahydrofolate + formate + ATP = (6R)-10-formyltetrahydrofolate + ADP + phosphate [RHEA:20221]
  Evidence for the pathway: by sequence model
Member: Bifunctional protein FolD, gene folD (VFMJ11_1898), UniProt B5FG69, EC 1.5.1.5, 3.5.4.9
  (6R)-5,10-methylene-5,6,7,8-tetrahydrofolate + NADP(+) = (6R)-5,10-methenyltetrahydrofolate + NADPH [RHEA:22812]
  (6R)-5,10-methenyltetrahydrofolate + H2O = (6R)-10-formyltetrahydrofolate + H(+) [RHEA:23700]
  Function: Catalyzes the oxidation of 5,10-methylenetetrahydrofolate to 5,10-methenyltetrahydrofolate and then the hydrolysis of 5,10-methenyltetrahydrofolate to 10-formyltetrahydrofolate.
  Evidence for the pathway: by sequence model
Member: Serine hydroxymethyltransferase, gene glyA (VFMJ11_0715), UniProt B5FBF0, EC 2.1.2.1
  (6R)-5,10-methylene-5,6,7,8-tetrahydrofolate + glycine + H2O = (6S)-5,6,7,8-tetrahydrofolate + L-serine [RHEA:15481]
  Cofactors: pyridoxal 5'-phosphate
  Location: Cytoplasm
  Function: Catalyzes the reversible interconversion of serine and glycine with tetrahydrofolate (THF) serving as the one-carbon carrier. This reaction serves as the major source of one-carbon groups required for the biosynthesis of purines, thymidylate, methionine, and other important biomolecules. Also exhibits THF-independent aldolase activity toward beta-hydroxyamino acids, producing glycine and aldehydes, via a retro-aldol mechanism.
  Evidence for the pathway: by sequence model

Pathway: tetrahydrofolate interconversion (one-carbon metabolism) in Aliivibrio fischeri (strain MJ11) (Vibrio fischeri).
